Kinetic measurements of one enzymatic reaction
Homo sapiens: aldehyde dehydrogenase (NAD+) (EC 1.2.1.3), ALDH9A1 (P49189). Source: Kinetic and structural analysis of human ALDH9A1 (PMID 30914451).
  - forward direction; rate law Michaelis-Menten; recombinant; 30 °C; concentration(NAD+) 0.001 M, concentration(trans-2-Hexenal) 0 to 0.001 M, Km(trans-2-Hexenal) 2.6e-05 ± 2e-06 M, Vmax 1e-06 ± 1e-07 mol s^-1 g^-1
Homo sapiens: retinal dehydrogenase (EC 1.2.1.36).
  - forward direction; pH 8.5; Km(trans-2-Hexenal) 2e-07 M, kcat 0.2 s^-1
Homo sapiens: aldehyde dehydrogenase [NAD(P)+] (EC 1.2.1.5), ALDH3A1 (P30838). Source: Human ocular aldehyde dehydrogenase isozymes: distribution and properties as major soluble proteins in cornea and lens (PMID 9723161).
  - forward direction; tissue cornea; pH 8.5; Km(trans-2-Hexenal) 0.0001 M, kcat 53 s^-1

Reaction: NAD+ + H2O + trans-2-Hexenal <-> NADH + H+ + trans-2-Hexenoic acid (SABIO-RK)